Pathway: biphenyl degradation
Organism: Metapseudomonas furukawaii (Pseudomonas furukawaii)

Class: Xenobiotic degradation

Sub-pathway: 2-hydroxy-2,4-pentadienoate and benzoate from biphenyl
Step 1 of 4: Biphenyl dioxygenase subunit alpha, gene bphA, UniProt Q52028, EC 1.14.12.18
  biphenyl + NADH + O2 + H(+) = (2R,3S)-3-phenylcyclohexa-3,5-diene-1,2-diol + NAD(+) [RHEA:18165]
  Cofactors: [2Fe-2S] cluster, Fe cation
Step 2 of 4: Cis-2,3-dihydrobiphenyl-2,3-diol dehydrogenase, gene bphB, UniProt P08694, EC 1.3.1.56
  (2R,3S)-3-phenylcyclohexa-3,5-diene-1,2-diol + NAD(+) = biphenyl-2,3-diol + NADH + H(+) [RHEA:17033]
Step 3 of 4: Biphenyl-2,3-diol 1,2-dioxygenase, gene bphC, UniProt P08695, EC 1.13.11.39
  biphenyl-2,3-diol + O2 = 2-hydroxy-6-oxo-6-phenylhexa-2,4-dienoate + H(+) [RHEA:14413]
  Cofactors: Fe(2+)
Step 4 of 4: 2-hydroxy-6-oxo-6-phenylhexa-2,4-dienoate hydrolase, gene bphD, UniProt Q52011, EC 3.7.1.8
  2,6-dioxo-6-phenylhexa-3-enoate + H2O = 2-oxopent-4-enoate + benzoate + H(+) [RHEA:17161]
  Function: Catalyzes an unusual C-C bond hydrolysis of 2-hydroxy-6-oxo-6-phenylhexa-2,4-dienoic acid (HOPDA) to produce benzoic acid and 2-hydroxy-2,4-pentadienoic acid (HPD).
